7,8-dihydroneopterin triphosphate biosynthesis in Bacillus cytotoxicus (strain DSM 22905 / CIP 110041 / 391-98 / NVH 391-98)

Class: Cofactor biosynthesis

Sub-pathway: 7,8-dihydroneopterin triphosphate from GTP
Step 1 of 1: GTP cyclohydrolase 1, gene folE (Bcer98_1234), UniProt A7GN48, EC 3.5.4.16
  GTP + H2O = 7,8-dihydroneopterin 3'-triphosphate + formate + H(+) [RHEA:17473]
  Evidence for the pathway: by sequence model
